Data on one enzyme class from the literature (BRENDA)
Reaction and mechanism in Xanthobacter agilis: A phthalylamide + H2O = phthalic acid + a substituted amine (mechanism) [Black 1996]
Substrates and products in Xanthobacter agilis: 2-Carboxybenzoylamine-D-Phe-L-Ala -> ? [Black 1996, Costello 1996]; 2-Carboxybenzoylamine-D-phenylglycine-methylester -> ? [Black 1996, Costello 1996]; 2-Carboxybenzoylamine-L-Phe-L-Ala -> ? [Black 1996, Costello 1996]; broad specificity for o-phthalylated amides, absolute requirement for the o-phthalyl protecting group [Black 1996]; o-Phthalyl carbacephem -> Loracarbef + phthalic acid [Black 1996]; [4-[(2-Carboxybenzoyl)amino]-1H-imidazol-1-yl]octanoic acid -> ? [Black 1996]; N-Phthalamido-L-Asp-L-Phe methyl ester -> ? [Briggs 1996]; 7-Phthalamido-3-chloro-4-carboxy-1-carbadethioceph-3-em -> Aspartame + phthalic acid (i.e. phthalamindo carbacephem) [Briggs 1995]; substrate specificity: hydrolyzes phthalylated amino acids, peptides, beta-lactams, aromatic and aliphatic amines. Substitutions allowed on the phthalyl group include 6-F, 6-NH2, 3-OH, and a nitrogen in the aromatic ring ortho to the carboxyl group [Briggs 1995]
Inhibitors (-) in Xanthobacter agilis: iodoacetate [Costello 1996, Briggs 1996, Briggs 1995]; p-hydroxymercuribenzoate [Costello 1996, Briggs 1996, Briggs 1995]; Cu2+ [Briggs 1996, Briggs 1995]; Mn2+ (slight) [Briggs 1996]
KM in Xanthobacter agilis: 0.16 mM for 2-carboxybenzoylamine-D-Phe-L-Ala [Costello 1996]; 0.23 mM for 2-carboxybenzoylamine-L-Phe-L-Ala [Costello 1996]; 0.56 mM for 2-carboxybenzoylamine-D-phenylglycine-methylester [Costello 1996]; 0.9 mM for 7-Phthalamido-3-chloro-4-carboxy-1-carbadethioceph-3-em [Briggs 1995]
kcat in Xanthobacter agilis: 1.8 s-1 for 2-carboxybenzoylamine-D-Phe-L-Ala [Costello 1996]; 2.3 s-1 for 2-carboxybenzoylamine-L-Phe-L-Ala [Costello 1996]; 4.7 s-1 for 2-carboxybenzoylamine-D-phenylglycine-methylester [Costello 1996]
Specific activity in Xanthobacter agilis: 9 µmol/min/mg [Black 1996]; 6.3 µmol/min/mg [Briggs 1996]
Subunits in Xanthobacter agilis: monomer (1 * 49000, SDS-PAGE) [Black 1996]; monomer (1 * 49724, calculation from nucleotide sequence) [Black 1996]; monomer (1 * 49900-50000, SDS-PAGE) [Briggs 1995, Queener 1996]
Molecular weight in Xanthobacter agilis: 49000 Da (1 * 49000, SDS-PAGE) [Black 1996]; 49724 Da (1 * 49724, calculation from nucleotide sequence) [Black 1996]; 49900 Da (electrospray mass spectrometry) [Briggs 1995]
pH optimum in Xanthobacter agilis: 7.8-8.4 [Briggs 1996]; 8 [Briggs 1995]
pH range in Xanthobacter agilis: 5.5-9 [Briggs 1995]
Temperature optimum in Xanthobacter agilis: 28-34 °C [Briggs 1996]; 30 °C [Briggs 1995]
Temperature range in Xanthobacter agilis: 10-50 °C [Briggs 1995]
Thermal stability in Xanthobacter agilis: 25 °C (below, pH 8.2, 48 h, 10% loss of activity) [Briggs 1995]; 35 °C (pH 8.2, 48 h, 20% loss of activity) [Briggs 1995]; 40 °C (pH 8.2, 48 h, 70% loss of activity) [Briggs 1995]
Stability in Xanthobacter agilis: pH-stability and temperature-stability is improved significantly by increasing ionic strength of the buffer [Black 1996]; the enzyme stability is optimal at salt concentrations of 0.2 M and above [Black 1996]; the substrate phthalimido carbacephem stablilizes the enzyme [Black 1996]; stability is dependent on the high ionic strength of the buffer [Briggs 1995]
Cloning in Xanthobacter agilis: expression in Streptomyces lividans and Escherichia coli [Queener 1996]
Purification in Xanthobacter agilis: large scale [Black 1996]
Application in Xanthobacter agilis: synthesis (alternative chemical route in removing the phthalimido protecting group) [Black 1996]; synthesis (selective deprotection of phthalyl protected amines) [Costello 1996, Briggs 1995]; synthesis (the enzyme catalyzes removal of the phthalyl group from a wide variety of phthalyl-containing compounds with improved yields over processes, exhibits stereochemical selectivity, and eliminates the need for harsh conditions to remove the protecting group) [Briggs 1995]; synthesis (one-step synthesis of the antibiotic loracarbef) [Briggs 1995]; synthesis (synthesis of aspartame) [Briggs 1995]

Enzyme: EC 3.5.1.79: Phthalyl amidase.
Protein in Xanthobacter agilis: studied in [Black 1996, Costello 1996, Briggs 1996, Briggs 1995, Queener 1996]

References:
[Black 1996] Black, T.D.; Briggs, B.S.; Evans, R.; Muth, W.L.; Vangala, S.; Zmijewski, M.J. o-Phthalyl amidase in the synthesis of loracarbef: process development using this novel biocatalyst (1996), Biotechnol. Lett., 18, 875-880.
[Costello 1996] Costello, C.A.; Kreuzman, A.J.; Zmijewski, M.J. Selective deprotection of phthalyl protected amines (1996), Tetrahedron Lett., 37, 7469-7472.
[Briggs 1996] Briggs, B.S.; Kreuzman, A.J.; Whitesitt, C.; Yeh, W.K.; Zmijewski, M. Discovery, purification, and properties of o-phthalyl amidase from Xanthobacter agilis (1996), J. Mol. Catal. , B Enzym., 2, 53-69.
[Briggs 1995] Briggs, B.S.; Zmijewski Jr., M.J. Enzyme from microbial sources: phthalyl amidase (1995), United States Patent 5,445,959, , .
[Queener 1996] Queener, S.W.; Zock, J.M. Genes encoding and method of expressing a novel enzyme phthalyl amidase (1996), United States Patent 5,543,497, , .